factor-independent urate hydroxylase
EC 1.7.3.3
Class: Oxidoreductases > Acting on other nitrogenous compounds as donors > With oxygen as acceptor
Systematic name: urate:oxygen oxidoreductase
Also called: uric acid oxidase; uricase; uricase II; urate oxidase

## Reaction
urate + O2 + H2O = 5-hydroxyisourate + H2O2

## Reactions in KEGG
1,3,7-Trimethyluric acid + Oxygen + 2 H2O <=> 3,6,8-Trimethylallantoin + CO2 + Hydrogen peroxide (R07981)
Urate + Oxygen + H2O <=> 5-Hydroxyisourate + Hydrogen peroxide (R02106)

## Substrates
urate; O2; H2O

## Products
5-hydroxyisourate; H2O2

## Pathways
Purine metabolism (map00230)
Caffeine metabolism (map00232)
Metabolic pathways (map01100)
Microbial metabolism in diverse environments (map01120)

## Comment
This enzyme was previously thought to be a copper protein, but it is now known that the enzymes from soy bean (Glycine max), the mould Aspergillus flavus and Bacillus subtilis contains no copper nor any other transition-metal ion. The 5-hydroxyisourate formed decomposes spontaneously to form allantoin and CO2, although there is an enzyme-catalysed pathway in which EC 3.5.2.17, hydroxyisourate hydrolase, catalyses the first step. The enzyme is different from EC 1.14.13.113 (FAD-dependent urate hydroxylase).

## Orthologs
urate oxidase / 2-oxo-4-hydroxy-4-carboxy-5-ureidoimidazoline decarboxylase (pucL, K16838)
urate oxidase (uaZ, K00365): Arabidopsis AT2G26230

## History
EC 1.7.3.3 created 1961, modified 2002, modified 2005, modified 2010

## References
HUDSON PB and LONDON M. Purification and properties of solubilized uricase. Biochim Biophys Acta 21:290-8 (1956) PMID:13363909
MAHLER HR et al. Studies on uricase.  I.  Preparation, purification, and properties of a cuproprotein. J Biol Chem 216:625-41 (1955) PMID:13271340
ROBBINS KC et al. Partial pruficiation of procine liver uricase. J Biol Chem 216:27-35 (1955) PMID:13252004
Kahn K and Tipton PA. Spectroscopic characterization of intermediates in the urate oxidase reaction. Biochemistry 37:11651-9 (1998) PMID:9709003
Colloc'h N et al. Crystal structure of the protein drug urate oxidase-inhibitor complex at 2.05 A resolution. Nat Struct Biol 4:947-52 (1997) PMID:9360612
Imhoff RD et al. General base catalysis in the urate oxidase reaction: evidence for a novel Thr-Lys catalytic diad. Biochemistry 42:4094-100 (2003) PMID:12680763
